Enzyme: CSNK1E (casein kinase 1 epsilon)
Species: Homo sapiens
Database: iPTMnet

Substrates (phosphorylation sites) (16):
- APC (APC regulator of Wnt signaling pathway): S1279 (HPRD); S1392 (HPRD); S1504 (HPRD); S1505 (HPRD); S1507 (HPRD); S1510 (HPRD); S1279 (SIGNOR); S1392 (SIGNOR); PMID 11487578, 15327768
- BID (BH3 interacting domain death agonist): S64 (HPRD); T59 (HPRD); S64 (SIGNOR); T59 (SIGNOR); PMID 11583622
- CSNK1E (casein kinase 1 epsilon): S323 (HPRD); S368 (HPRD); S405 (HPRD); S408 (HPRD); T325 (HPRD); T334 (HPRD); T337 (HPRD); T407 (HPRD); T44 (RLIMS-P); S323 (SIGNOR); S368 (SIGNOR); S405 (SIGNOR); S408 (SIGNOR); T325 (SIGNOR); T334 (SIGNOR); T337 (SIGNOR); T407 (SIGNOR); PMID 10542239, 18691976, 20507565
- CTNNB1 (catenin beta 1): S45 (SIGNOR); PMID 12000790, 12176352
- CTNND1 (catenin delta 1): S268 (SIGNOR); PMID 3133391
- DDX3X (DEAD-box helicase 3 X-linked): S429 (UniProt); S470 (UniProt); S543 (UniProt); T469 (UniProt); PMID 18583960, 29222110
- DVL1 (dishevelled segment polarity protein 1): S139 (SIGNOR); S142 (SIGNOR); PMID 16965538
- DVL2 (dishevelled segment polarity protein 2): S143 (SIGNOR); T224 (SIGNOR); PMID 22609948
- EIF4EBP1 (eukaryotic translation initiation factor 4E binding protein 1): T41 (SIGNOR); T50 (SIGNOR); PMID 24247720
- LRP6 (LDL receptor related protein 6): S1420 (SIGNOR); S1430 (SIGNOR); PMID 16513652
- NEDD9 (neural precursor cell expressed, developmentally down-regulated 9): S780 (UniProt); T804 (UniProt); PMID 29191835
- PER2 (period circadian regulator 2): S662 (HPRD); S665 (HPRD); S668 (HPRD); S671 (HPRD); S674 (HPRD); PMID 11232563, 9349507, 17218255
- PER3 (period circadian regulator 3): S622 (HPRD); S625 (HPRD); S628 (HPRD); S633 (HPRD); S634 (HPRD); T635 (HPRD); PMID 11865049
- PRKD2 (protein kinase D2): S244 (UniProt); PMID 17962809
- WWTR1 (WW domain containing transcription regulator 1): S314 (SIGNOR); PMID 24715453
- YAP1 (Yes1 associated transcriptional regulator): S400 (SIGNOR); S403 (SIGNOR); PMID 23431053, 24715453
